Type: protein
Organism: Homo sapiens

Targets:
[this protein] down-regulates the activity of PTK2 (indirect). PMID 28361970
[this protein] is a component of CyclinA2/[this protein] (complex). PMID 33781185
[this protein] destabilizes AQP2 by phosphorylation at Ser261. PMID 32164329
[this protein] acts, with unknown effect, on RB1 by phosphorylation. PMID 28361970

Regulator: CDK18
Identifier: Q07002
Protein name: Cyclin-dependent kinase 18